A KEGG ortholog group

Functional classification
- KEGG Orthology (KO) > Not Included in Pathway or Brite > Poorly characterized > Function unknown

The ortholog described above: uncharacterized protein
KEGG ortholog K09807

Genes in model organisms
- Escherichia coli K-12 MG1655: yggE
- Mycobacterium tuberculosis H37Rv: lpqG
- Synechocystis sp. PCC 6803: slr0431

Cross-references
- COG: COG2968

References
- Vorholt JA et al. A polyferredoxin with eight [4Fe-4S] clusters as a subunit of molybdenum formylmethanofuran dehydrogenase from Methanosarcina barkeri. Eur J Biochem 236:309-17 (1996) PMID:8617280
